ProsD, Glyoxalase (MITE MITE0000167; genpept WPM83323.1)

Organism: Phaeosphaeria sp. TTI001159
Cluster: Roseopurpurin C, Roseopurpurin D, Roseopurpurin G (MIBiG BGC0003094)

Reaction 1: hydrolysis. Ring cleavage in the scope of detoxification.
  CO[C@@]1(C)[C@H](O)C(=O)C(C)=C2OC(=O)c3c(C)cc(O)c(C)c3O[C@@H]21 => CO[C@@]1(C)[C@H](O)C(O)=C(C)C(=O)[C@@H]1Oc1cc(C)cc(O)c1C (Detoxification of roseopurpurin C to aculeatusquinone by ring cleavage.)
  reaction SMARTS: [#6:1]-[#8:2]-[#6@@:3]1(-[#6@@:25]2-[#6:11](-[#8:12]-[#6](-[#6:15]3:[#6:23](-[#8:24]\2):[#6:21](-[#6:22]):[#6:19](-[#8:20]):[#6:18]:[#6:16]:3-[#6:17])=[#8])=[#6:9](-[#6:10])-[#6:7](=[#8:8])-[#6@:5]-1\[#8:6])\[#6:4]>>[#6:1]-[#8:2]-[#6@@:3]1(-[#6@:25](-[#6:11](=[#8:12])-[#6:9](-[#6:10])=[#6:7](-[#8:8])-[#6@:5]-1\[#8:6])\[#8:24]-[#6:23]1:[#6:15]:[#6:16](:[#6:18]:[#6:19](:[#6:21]:1-[#6:22])-[#8:20])-[#6:17])\[#6:4]
  evidence: Heterologous expression; doi:10.1073/pnas.2310522120

References: doi:10.1073/pnas.2310522120